Pathway: glycine biosynthesis
Organism: Staphylococcus aureus (strain JH1)

Class: Amino-acid biosynthesis

Sub-pathway: glycine from L-serine
Step 1 of 1: Serine hydroxymethyltransferase, gene glyA (SaurJH1_2187), UniProt A6U3J8, EC 2.1.2.1
  (6R)-5,10-methylene-5,6,7,8-tetrahydrofolate + glycine + H2O = (6S)-5,6,7,8-tetrahydrofolate + L-serine [RHEA:15481]
  Cofactors: pyridoxal 5'-phosphate
  Location: Cytoplasm
  Evidence for the pathway: by sequence model
